Organism: Homo sapiens

Regulation collected from pathway and interaction resources:
- AR (Androgen receptor) regulates transcription of [this gene product] [HTRIdb; PMID 20610535]
- FOXP3 (Forkhead box protein P3) regulates transcription of [this gene product] [HTRIdb; PMID 20554955]

Intercellular roles and location: intracellular

Target: NIBAN3
Identifier: Q86XR2
Protein name: Protein Niban 3